Candidate Homo sapiens genes, from OCR of the figure and alias matching: SQSTM1, KEAP1, MDM2, RNF168

Caption: Schematic diagram of SiNPs inducing pulmonary genotoxicity and malignant transformation via autophagy dysfunction. SiNPs were deposited in lungs via the respiratory tract and internalized into autophagosomes, where they impaired autophagic flux and caused SQSTM1 accumulation. On one hand, the elevated SQSTM1 levels promoted nuclear translocation of Nrf2 and activated the MDM2-p53-Aurora B signaling pathway, resulting in mitotic abnormalities. On the other hand, nuclear translocation of SQSTM1 facilitated its binding with RNF168, thereby inhibiting RNF168-mediated histone ubiquitination and suppressing DNA damage repair. The combination of mitotic catastrophe and failed DNA damage repair ultimately led to SiNPs-induced malignant transformation in lungs
Paper: Long-term SiNPs exposure induced genetic instability and malignant transformation via SQSTM1/p62-mediated autophagy dysfunction in lungs. Kanglin Yan, et al. Mater Today Bio. 2025 Aug;33(NA). PMC12205666, F8
Pathway figure: SiNPs inducing pulmonary genotoxicity and malignant transformation via autophagy dysfunction
